Prenylated proteins

Organism: Plasmodium falciparum 3D7
Source: Malaria Parasite Metabolic Pathways (MPMP)

Category: Biochemistry > Post-translational - Single amino acid modification

Proteins in the map:
- PF3D7_0910600: SNARE protein
- PF3D7_1233900: sentrin-specific protease 1
- PF3D7_1460100: FYVE and coiled-coil domain-containing protein
- PF3D7_1319100: ubiquitin carboxyl-terminal hydrolase mindy, putative
- PF3D7_1437900: HSP40, subfamily A
- PF3D7_1324700: SNARE protein, putative
- PF3D7_1323700: glideosome associated protein with multiple membrane spans 1
- PF3D7_1311600: conserved Plasmodium protein, unknown function
- PF3D7_0322000: peptidyl-prolyl cis-trans isomerase
- PF3D7_1113100: protein tyrosine phosphatase
- PF3D7_1428700: heme/steroid binding domain containing protein, putative
- PF3D7_0525800
- PF3D7_0513600
- PF3D7_0302100: serine/threonine protein kinase
- PF3D7_0317700: CPSF (cleavage and polyadenylation specific factor), subunit A, putative
- PF3D7_1439000: copper transporter, CTR1
- PF3D7_1404300: secreted ookinete adhesive protein, putative
- PF3D7_1144900: ras-related protein Rab-6
- PF3D7_0807300: ras-related protein Rab-18
- PF3D7_0513800: ras-related protein Rab-1A
- PF3D7_1140500
- PF3D7_0608600: conserved Plasmodium protein, unknown function
- PF3D7_1131500: conserved Plasmodium protein, unknown function
- PF3D7_1140400
- PF3D7_0801400: conserved plasmodium protein, unknown function
- PF3D7_0512600: ras-related protein Rab-1B
- PF3D7_0211200
- PF3D7_0106800
- PF3D7_1320600: ras-related protein Rab-11A
- PF3D7_1231100: ras-related protein Rab-2
- PF3D7_0903200
- PF3D7_1340700: ras-related protein Rab-11B
- PF3D7_1310600: ras-related protein Rab-5B secretory complex protein 61 alpha
